ACAP2: pathway-derived functional interactions
Reactome functional interaction network. Organism: Homo sapiens.

- ACAP2 acts on [activation] ARF6.